Organism: Xanthomonas campestris pv. campestris (strain B100)

Sub-pathway: 2-dehydro-3-deoxy-D-gluconate from pectin
Step 4 of 5: 4-deoxy-L-threo-5-hexosulose-uronate ketol-isomerase, gene kduI (xcc-b100_0168), UniProt B0RLD0, EC 5.3.1.17
  5-dehydro-4-deoxy-D-glucuronate = 3-deoxy-D-glycero-2,5-hexodiulosonate [RHEA:23896]
  Cofactors: Zn(2+)
  Function: Catalyzes the isomerization of 5-dehydro-4-deoxy-D-glucuronate to 3-deoxy-D-glycero-2,5-hexodiulosonate.
  Evidence for the pathway: by sequence model

Pathway: pectin degradation (glycan metabolism) in Xanthomonas campestris pv. campestris (strain B100).
